MNXR177536: 3-oxo-meristoyl-[acyl-carrier protein] synthase

Reaction: malonyl-CoA + Dodecanoyl-ACP = CO2 + CoA + 3-oxotetradecanoyl-acp
Not balanced or not checked.
EC numbers: 2.3.1.41 (beta-ketoacyl-[acyl-carrier-protein] synthase I)

The same reaction in each source database:
- ModelSEED rxn25741 (3-oxo-meristoyl-[acyl-carrier protein] synthase; RXN-9653.c): H+ + Malonyl-CoA + Dodecanoyl-ACP = CoA + CO2 + 3-oxotetradecanoyl-acp
- ModelSEED rxn38505 (3-oxo-meristoyl-[acyl-carrier protein] synthase; RXN-9653.e): H+ + Malonyl-CoA + Dodecanoyl-ACP = CoA + CO2 + 3-oxotetradecanoyl-acp
